Type: protein
Organism: Homo sapiens

Targets:
[this protein] up-regulates the activity of GNAS. PMID 22215617
[this protein] up-regulates the activity of GNA12 by binding. PMID 31160049, PMID 35302493
[this protein] up-regulates the activity of GNA13 by binding. PMID 35302493
[this protein] up-regulates the activity of GNA14 by binding. PMID 31160049
[this protein] up-regulates the activity of GNA15 by binding. PMID 37742189, PMID 31160049, PMID 35302493
[this protein] up-regulates the activity of GNAI3 by binding. PMID 31160049
[this protein] up-regulates the activity of GNAL by binding. PMID 31160049
[this protein] up-regulates the activity of GNAO1 by binding. PMID 31160049, PMID 35302493
[this protein] up-regulates the activity of GNAQ by binding. PMID 31160049
[this protein] up-regulates the activity of GNAS by binding. PMID 20371771, PMID 37742189, PMID 35302493
[this protein] up-regulates the activity of GNAZ by binding. PMID 31160049, PMID 35302493

Regulator: MC3R
Identifier: P41968
Protein name: Melanocortin receptor 3